Decrease, Light harvest capacity
Key event 1474, AOP-Wiki

Level of organisation: Cellular
Upstream events: Decrease, Chlorophyll synthesis
Downstream events: Decrease, Photosynthesis

Part of:
- Reduction in photophosphorylation leading to growth inhibition in aquatic plants (AOP 245, as key event)